Crisp4 (MGI:MGI:1925331)
GO-CAM causal activity model. Organism: Mus musculus.

Annotated activities:
- Crisp4 has calcium channel regulator activity; occurs in sperm [mutant phenotype: PMID 21482758]
- Crisp4 acts causally upstream of or within binding of sperm to zona pellucida [mutant phenotype: PMID 21865554]
- Crisp4 acts causally upstream of or within regulation of acrosome reaction (occurs in sperm) [mutant phenotype: PMID 21482758]